Pathway: L-asparagine biosynthesis
Organism: Streptococcus equi subsp. zooepidemicus (strain H70)

Class: Amino-acid biosynthesis

Sub-pathway: L-asparagine from L-aspartate (ammonia route)
Step 1 of 1: Aspartate--ammonia ligase, gene asnA (SZO_14180), UniProt C0MD73, EC 6.3.1.1
  L-aspartate + NH4(+) + ATP = L-asparagine + AMP + diphosphate + H(+) [RHEA:11372]
  Location: Cytoplasm
  Evidence for the pathway: by sequence model
